2-(glutathion-S-yl)-2-methylbut-3-enal (cpd33597) in ModelSEED biochemistry

formula C15H22N3O7S, charge -1, mass 388.415; SMILES C=CC(C)(C=O)SC[C@H](NC(=O)CC[C@H]([NH3+])C(=O)[O-])C(=O)NCC(=O)[O-]; InChIKey KTSZDHMDBQVCIB-WUAMPTBBSA-M

Synonyms: (2S)-2-azaniumyl-5-({(2R)-1-[(carboxylatomethyl)amino]-3-[(2-methyl-1-oxobut-3-en-2-yl)sulfanyl]-1-oxopropan-2-yl}amino)-5-oxopentanoate; 2-glutathionyl-2-methylbut-3-enal; S-(2-formyl-2-methylbut-3-en-2-yl)glutathione(1-)

MetaCyc CPD-19031; ChEBI 131798

Formed in:
- NAD + 2-(glutathion-S-yl)-2-methylbut-3-en-1-ol <=> NADH + H+ + 2-(glutathion-S-yl)-2-methylbut-3-enal (rxn47653)
Consumed in:
- H2O + NAD + 2-(glutathion-S-yl)-2-methylbut-3-enal => NADH + 2 H+ + 2-(glutathion-S-yl)-2-methylbut-3-enoate (rxn47673)